MNXR131157: 4-hydroxyacetophenone monooxygenase

Reaction: Phenyl propionate (MNXM168875) + NADP(+) (MNXM5) + H2O (WATER) = H(+) (MNXM1) + O2 (MNXM735438) + NADPH (MNXM738702) + 1-phenylpropan-1-one (MNXM78231)
Mass and charge balanced.
Compounds:
- Phenyl propionate (MNXM168875; sabiorkM:27477), C9H10O2, charge 0, SMILES CCC(=O)OC1=CC=CC=C1
- NADP(+) (MNXM5; chebi:58349), C21H25N7O17P3, charge -3, SMILES NC(=O)C1=CC=C[N+]([C@@H]2O[C@H](COP(=O)([O-])OP(=O)([O-])OC[C@H]3O[C@@H](N4C=NC5=C4N=CN=C5N)[C@H](OP(=O)([O-])[O-])[C@@H]3O)[C@@H](O)[C@H]2O)=C1
- H2O (WATER; mnx:WATER), H2O, charge 0, SMILES [H]O[H]
- H(+) (MNXM1; mnx:PROTON), H, charge 1, SMILES [H+]
- O2 (MNXM735438; chebi:15379), O2, charge 0, SMILES O=O
- NADPH (MNXM738702; chebi:57783), C21H26N7O17P3, charge -4, SMILES NC(=O)C1=CN([C@@H]2O[C@H](COP(=O)([O-])OP(=O)([O-])OC[C@H]3O[C@@H](N4C=NC5=C4N=CN=C5N)[C@H](OP(=O)([O-])[O-])[C@@H]3O)[C@@H](O)[C@H]2O)C=CC1
- 1-phenylpropan-1-one (MNXM78231; chebi:425902), C9H10O, charge 0, SMILES CCC(=O)C1=CC=CC=C1
EC numbers: 1.14.13.84 (4-hydroxyacetophenone monooxygenase)

The same reaction in each source database:
- SABIO-RK 12207: H+ + NADPH + O2 + Propiophenone = H2O + NADP+ + Phenyl propionate
